# hsa-miR-6779-5p

Organism: Mus musculus
Source: miRTarBase
Content: experimentally tested microRNA to target interactions; genes are those of the organism named

Weak evidence from HITS-CLIP聽, PMID 24038734 (1):
- Slc35e2 (solute carrier family 35, member E2)
